# small nucleolar RNA SNORD30
KEGG ortholog K26298
Symbol: SNORD30, U30

## Genes in model organisms
Homo sapiens (human): 124900490, SNORD30
Mus musculus (house mouse): Gm22680
Arabidopsis thaliana (thale cress): AT3G13525
Rattus norvegicus (rat): Snord30
